USP7 Inhibitors in Cancer Immunotherapy: Current Status and Perspective
USP7 Inhibitors in Cancer Immunotherapy: Current Status and Perspective. Georgiy Korenev, et al. Cancers (Basel). 2022 Nov;14(22):5539. PMC9688046, F2

Small molecule inhibition of USP7 and its effect on anti-tumor immune response: (A) Initiation of p53-dependent apoptosis in tumor cells via p53/MDM2 pathway. (B) Decreasing PD-L1 levels sensitize tumor cells to T cell-mediated cytotoxicity by reducing PD-L1 interaction with PD-1. (C) Overcoming the immune tolerance of tumor via lowering IL-10 levels. (D) Reducing immunosuppressive functions of Tregs via destabilization of Tip60 and Foxp3. (E) Promotion of local anti-tumor immune response in tumor microenvironment via polarization of macrophage phenotype from anti-inflammatory M2 to proinflammatory M1.

Possible Homo sapiens genes, matched automatically to the figure's text: MDM2, FOXP3, USP7
Possible Mus musculus genes, matched automatically to the figure's text: Mdm2, Foxp3, Usp7
